Organism: Rattus norvegicus
Source: PhosphoSitePlus regulatory sites

Modified sites with a known effect (1):
- S730 phosphorylation: MKMRKKIsNAQLQTE | domain Cullin_Nedd8 | process: cytoskeletal reorganization; cell growth, altered | note: S730 phosphorylation may regulate angiogenisis. | PMID 17950367

Protein: Cul5 (cullin 5)
Protein type: UBIQUITIN LIGASE; Ubiquitin conjugating system; Ubiquitin ligase
UniProt: Q9JJ31
